One subsystem of iEC1344_C, a genome-scale metabolic model of Escherichia coli C: 10 reactions and 13 genes.
The model file names no subsystems; reactions are grouped by the subsystem or pathway that their identifiers have in BiGG, VMH, KEGG or MetaCyc, so a group may be only a fragment of its pathway.

- L-Alanine <=> D-Alanine in the cytosol. Alanine racemase (EC 5.1.1.1), encoded by DadX or Alr.
- D-Alanine + FAD + H2O => FADH2 + Ammonium + Pyruvate in the cytosol. D-Amino acid dehydrogenase (EC 1.4.99.1), encoded by DadA.
- 2-Oxoglutarate + L-Alanine <=> L-Glutamate + Pyruvate in the cytosol. L-alanine transaminase (EC 2.6.1.2), encoded by AlaA or AlaC.
- 2-Oxoglutarate + L-Aspartate <=> L-Glutamate + Oxaloacetate in the cytosol. Aspartate transaminase (EC 2.6.1.1), encoded by AspC.
- L-Asparagine + H2O => L-Aspartate + Ammonium in the periplasm. L-asparaginase (EC 3.5.1.38, 3.5.5.4, 3.5.1.1), encoded by AnsB.
- 3-Methyl-2-oxobutanoate + L-Alanine => Pyruvate + L-Valine in the cytosol. Valine-pyruvate aminotransferase (EC 2.6.1.66), encoded by AvtA.
- L-Asparagine + H2O => L-Aspartate + Ammonium in the cytosol. L-asparaginase (EC 3.5.1.38, 3.5.5.4, 3.5.1.1), encoded by AnsA or IaaA.
- L-Aspartate + ATP + L-Glutamine + H2O => AMP + L-Asparagine + L-Glutamate + H+ + Diphosphate in the cytosol. Asparagine synthase (glutamine-hydrolysing) (EC 6.3.5.4), encoded by AsnB.
- L-Aspartate + ATP + Ammonium => AMP + L-Asparagine + H+ + Diphosphate in the cytosol. Asparagine synthetase (EC 6.3.1.1, 6.3.5.4), encoded by AsnA.
- L-Aspartate => Fumarate + Ammonium in the cytosol. L-aspartase (EC 4.3.1.1), encoded by AspA.

Genes: DadX, Alr, AlaA, AlaC, AspC, DadA, AnsA, IaaA, AnsB, AsnB, AsnA, AspA, AvtA

Subsystem: Alanine and Aspartate Metabolism